Curated chemical-gene interactions, Comparative Toxicogenomics Database
Organism: Danio rerio

The compound results in decreased expression of mRNA:
- cyp26a1, cyp26b1, cyp26c1 (PMID 38237923)

The compound results in increased expression of mRNA:
- rdh10a (PMID 38237923)

Interactions in context:
- the compound inhibits the reaction [[6-fluorotestosterone co-treated with Norgestrel] binds to and results in increased activity of AR protein] (PMID 33049310)
- the compound binds to and results in increased activity of ESR2B protein (PMID 33049310)

Effects on cell and tissue processes:
- the compound affects adult locomotory behavior (PMID 38237923)
- the compound affects larval locomotory behavior (PMID 38237923)
- the compound results in increased positive regulation of sequestering of triglyceride, in Liver (PMID 39151607)

Compound: enilconazole (MeSH C017435)
